Pathway: pentose phosphate pathway
Organism: Chlamydia pneumoniae (Chlamydophila pneumoniae)

Class: Carbohydrate degradation

Sub-pathway: D-ribose 5-phosphate from D-ribulose 5-phosphate (non-oxidative stage)
Step 1 of 1: Ribose-5-phosphate isomerase A, gene rpiA (CPn_0141), UniProt Q9Z942, EC 5.3.1.6
  aldehydo-D-ribose 5-phosphate = D-ribulose 5-phosphate [RHEA:14657]
  Function: Catalyzes the reversible conversion of ribose-5-phosphate to ribulose 5-phosphate.
  Evidence for the pathway: by sequence model

Sub-pathway: D-glyceraldehyde 3-phosphate and beta-D-fructose 6-phosphate from D-ribose 5-phosphate and D-xylulose 5-phosphate (non-oxidative stage)
Step 2 of 3: Transaldolase, gene tal (CPn_0083), UniProt Q9Z998, EC 2.2.1.2
  D-sedoheptulose 7-phosphate + D-glyceraldehyde 3-phosphate = D-erythrose 4-phosphate + beta-D-fructose 6-phosphate [RHEA:17053]
  Location: Cytoplasm
  Evidence for the pathway: by sequence model

Sub-pathway: D-ribulose 5-phosphate from D-glucose 6-phosphate (oxidative stage)
Step 1 of 3: Glucose-6-phosphate 1-dehydrogenase, gene zwf (CPn_0238), UniProt Q9Z8U6, EC 1.1.1.49
  D-glucose 6-phosphate + NADP(+) = 6-phospho-D-glucono-1,5-lactone + NADPH + H(+) [RHEA:15841]
  Evidence for the pathway: by sequence model
Step 2 of 3: 6-phosphogluconolactonase, gene pgl (CPn_0239), UniProt Q9Z8U5, EC 3.1.1.31
  6-phospho-D-glucono-1,5-lactone + H2O = 6-phospho-D-gluconate + H(+) [RHEA:12556]
  Function: Hydrolysis of 6-phosphogluconolactone to 6-phosphogluconate.
Step 3 of 3: 6-phosphogluconate dehydrogenase, decarboxylating, gene gnd (CPn_0360), UniProt Q9Z8I3, EC 1.1.1.44
  6-phospho-D-gluconate + NADP(+) = D-ribulose 5-phosphate + CO2 + NADPH [RHEA:10116]
  Evidence for the pathway: by similarity
